MTND4P12 (Homo sapiens): relations recorded in Comparative Toxicogenomics Database

MTND4P12 is affected by butanal [PMID 26079696].